Concept explaining the effects of the zinc matrix metalloproteinase ZMP-2 on stress resistance in C
The zinc matrix metalloproteinase ZMP-2 increases survival of Caenorhabditis elegans through interference with lipoprotein absorption. Malaika Fischer, et al. Genes Nutr. 2014 Jul;9(4):414. PMC4169068, F7

Concept explaining the effects of the zinc matrix metalloproteinase ZMP-2 on stress resistance in C. elegans as impaired by the transport of oxidized cholesterol adducts. Extracellular cholesterol can be exploited by the cells subsequent to its transport requiring VIT-6 and RME-2, in order to trigger the steroid signalling pathway. Extracellular ROS, however, can oxidize cholesterol or lipoproteins before their cellular uptake. Once inside the cell, oxidized cholesterol causes a cellular response which involves DAF-16 and consequently inhibits DAF-9 and DAF-12. Those effects are associated with reduced stress resistance and can be prevented either by reducing the uptake of oxidized cholesterol adducts or by ZMP-2, which is suggested to degrade such cytotoxic products

Text mining of the figure suggests these Caenorhabditis elegans genes: zmp-2, vit-6, rme-2, daf-36, daf-16, daf-9, daf-12
